L-proline biosynthesis in Pelagibacter ubique (strain HTCC1062)

Class: Amino-acid biosynthesis

Sub-pathway: L-glutamate 5-semialdehyde from L-glutamate
Step 1 of 2: Glutamate 5-kinase, gene proB (SAR11_0223), UniProt Q4FP45, EC 2.7.2.11
  L-glutamate + ATP = L-glutamyl 5-phosphate + ADP [RHEA:14877]
  Location: Cytoplasm
  Function: Catalyzes the transfer of a phosphate group to glutamate to form L-glutamate 5-phosphate.
  Evidence for the pathway: by sequence model
